Starch and sucrose metabolism

ModelSEED model template for mycobacteria. Each reaction is followed by the functional roles that bring it into a model.

H2O + UDP-glucose => 2 H+ + Glucose-1-phosphate + UMP (rxn00212; conditional)
  requires: UDP-sugar hydrolase (EC 3.6.1.45) OR UDP-sugar diphosphatase (EC 3.6.1.45)
ATP + H+ + Glucose-1-phosphate <=> ADP + alpha-D-glucose-1,6-biphosphate (rxn00696; conditional)
UDP-glucose + D-fructose-6-phosphate <=> UDP + H+ + 6-Phosphosucrose (rxn00553; conditional)
H2O + 6-Phosphosucrose <=> Phosphate + Sucrose (rxn00578; conditional)
Phosphate + Sucrose <=> D-Fructose + Glucose-1-phosphate (rxn00577; conditional)
  requires: Sucrose phosphorylase (EC 2.4.1.7)
UDP-glucose + D-Fructose <=> UDP + H+ + Sucrose (rxn00579; conditional)
FAD + Sucrose <=> FADH2 + 3-Ketosucrose (rxn00580; conditional)
  requires: glucoside 3-dehydrogenase (EC 1.1.99.13)
H2O + ADPglucose <=> AMP + 2 H+ + Glucose-1-phosphate (rxn00697; conditional)
2 H+ + 2 Glucose-1-phosphate <=> D-Glucose + alpha-D-glucose-1,6-biphosphate (rxn00705; conditional)
D-Glucose + ADPglucose <=> ADP + H+ + TRHL (rxn13954; conditional)
H2O + TRHL <=> 2 D-Glucose (rxn00007; conditional)
  requires: Trehalase (EC 3.2.1.28) OR Cytoplasmic trehalase (EC 3.2.1.28)
D-Glucose + Amylose <=> Maltose (rxn15532; gapfilling)
H2O + Maltose => 2 D-Glucose (rxn00022; conditional)
  requires: Oligo-1,6-glucosidase (EC 3.2.1.10) OR Alpha-glucosidase (EC 3.2.1.20) OR Maltodextrin glucosidase (EC 3.2.1.20)
H2O + Trehalose 6-phosphate <=> D-Glucose + D-glucose-6-phosphate (rxn00606; conditional)
  requires: Trehalose-6-phosphate hydrolase (EC 3.2.1.93)
Phosphate + CELB <=> D-Glucose + Glucose-1-phosphate (rxn00698; conditional)
H+ + Glucose-1-phosphate + 1,3-Bisphospho-D-glycerate <=> 3-Phosphoglycerate + alpha-D-glucose-1,6-biphosphate (rxn01215; conditional)
H2O + GDP-glucose <=> 2 H+ + Glucose-1-phosphate + GMP (rxn00919; conditional)
Phosphate + alpha-Cellobiose => Glucose-1-phosphate + alpha-D-Glucose (rxn15097; gapfilling)
Amylose + alpha-D-Glucose <=> alpha-Maltose (rxn15533; gapfilling)
H2O + alpha-Maltose => 2 alpha-D-Glucose (rxn15010; gapfilling)
ADPglucose + alpha-D-Glucose <=> ADP + H+ + TRHL (rxn15877; gapfilling)
Phosphate + TRHL <=> D-Glucose + beta-D-Glucose 1-phosphate (rxn01966; conditional)
  requires: Trehalose phosphorylase (EC 2.4.1.64) AND Maltose phosphorylase (EC 2.4.1.8)
beta-D-Glucose 1-phosphate <=> beta-D-Glucose 6-phosphate (rxn01967; conditional)
  requires: Beta-phosphoglucomutase (EC 5.4.2.6) OR beta-phosphoglucomutase (EC 5.4.2.6)
H2O + Cellotriose <=> D-Glucose + CELB (rxn01051; conditional)
H2O + CELB => 2 beta-D-Glucose (rxn00020; conditional)
  requires: Beta-glucosidase (EC 3.2.1.21) OR Periplasmic beta-glucosidase (EC 3.2.1.21)
beta-D-Glucose + ADPglucose <=> ADP + H+ + TRHL (rxn15876; gapfilling)
TRHL + Protein N-pros-phosphohistidine <=> Trehalose 6-phosphate + Protein histidine (rxn11965; conditional)
H2O + Trehalose 6-phosphate => Phosphate + TRHL (rxn02004; conditional)
  requires: Trehalose-6-phosphate phosphatase (EC 3.1.3.12)
H2O + TRHL => 2 alpha-D-Glucose (rxn15002; gapfilling)
H2O + Brachiose => beta-D-Glucose + alpha-D-Glucose (rxn15233; gapfilling)
H2O + Cellohexaose => beta-D-Glucose + Cellopentaose (rxn15522; gapfilling)
H2O + Cellohexaose => Cellopentaose + alpha-D-Glucose (rxn15523; gapfilling)
H2O + alpha-Cellobiose => 2 alpha-D-Glucose (rxn15033; gapfilling)
H2O + Trehalose 6-phosphate => alpha-D-Glucose + alpha-D-Glucose 6-phosphate (rxn15073; gapfilling)
H2O + alpha-D-Glucose 6-phosphate <=> Phosphate + alpha-D-Glucose (rxn15250; gapfilling)
H2O + maltose-6-phosphate => alpha-D-Glucose + alpha-D-Glucose 6-phosphate (rxn15075; gapfilling)
UDP-glucose + alpha-D-Glucose 6-phosphate <=> UDP + H+ + Trehalose 6-phosphate (rxn15362; gapfilling)
H2O + Cellohexaose <=> D-Glucose + Cellopentaose (rxn03488; conditional)
Phosphate + Maltose <=> D-Glucose + beta-D-Glucose 1-phosphate (rxn01132; conditional)
  requires: Trehalose phosphorylase (EC 2.4.1.64) AND Maltose phosphorylase (EC 2.4.1.8)
Phosphate + Maltose => beta-D-Glucose 1-phosphate + alpha-D-Glucose (rxn15222; gapfilling)
Phosphate + TRHL => beta-D-Glucose + beta-D-Glucose 1-phosphate (rxn15359; gapfilling)
H2O + beta-Cellobiose => 2 beta-D-Glucose (rxn15007; gapfilling)
Phosphate + beta-Cellobiose => Glucose-1-phosphate + beta-D-Glucose (rxn15098; gapfilling)
H2O + Starch <=> D-Glucose + Amylose (rxn06094; conditional)
Phosphate + Starch <=> Glucose-1-phosphate + Amylose (rxn06096; conditional)
H2O + Cyclomaltodextrin <=> Maltodextrin (rxn06316; conditional)
UDP-glucose + beta-D-Fructose 6-phosphate <=> UDP + H+ + 6-Phosphosucrose (rxn15062; gapfilling)
H2O + 6-Phosphosucrose <=> D-glucose-6-phosphate + D-Fructose (rxn02760; conditional)
  requires: Sucrose-6-phosphate hydrolase (EC 3.2.1.B3)
H2O + Cellotriose => alpha-Cellobiose + alpha-D-Glucose (rxn15202; gapfilling)
Phosphate + TRHL => beta-D-Glucose 1-phosphate + alpha-D-Glucose (rxn15360; gapfilling)
H2O + Cellotriose => beta-D-Glucose + beta-Cellobiose (rxn15203; gapfilling)
H2O => alpha-D-Glucose (rxn15251; gapfilling)
H2O + Starch => alpha-Maltose + Maltodextrin (rxn15299; gapfilling)
alpha-Maltose <=> TRHL (rxn15225; gapfilling)
Maltose <=> TRHL (rxn01134; conditional)
  requires: Trehalose synthase (EC 5.4.99.16)
H2O => alpha-Cellobiose (rxn15376; gapfilling)
H2O => beta-Cellobiose (rxn15377; gapfilling)
(nothing) => H2O (rxn15543; gapfilling)
H2O + Starch <=> TRHL (rxn16841; gapfilling)
H2O + CELB => 2 D-Glucose (rxn00222; conditional)
  requires: Beta-glucosidase (EC 3.2.1.21)
H2O + maltose-6-phosphate => D-Glucose + D-glucose-6-phosphate (rxn00607; conditional)
  requires: Maltose-6'-phosphate glucosidase (EC 3.2.1.122)
Sucrose + Protein N-pros-phosphohistidine <=> 6-Phosphosucrose + Protein histidine (rxn05899; conditional)
UDP-glucose + ROH <=> UDP + H+ + D-Glucoside (rxn06402; conditional)
H2O + D-Glucoside <=> D-Glucose + ROH (rxn06403; conditional)
Maltose + Protein N-pros-phosphohistidine <=> maltose-6-phosphate + Protein histidine (rxn06592; conditional)
H2O + Maltose => 2 alpha-D-Glucose (rxn15011; gapfilling)
H2O + Sucrose => alpha-D-Glucose + beta-D-Fructose (rxn15069; gapfilling)
alpha-Maltose + Protein N-pros-phosphohistidine => maltose-6-phosphate + Protein histidine (rxn15448; gapfilling)
ATP + Maltose => ADP + H+ + alpha-Maltose 1-phosphate (rxn16790; gapfilling)
alpha-Maltose 1-phosphate <=> Phosphate + 2 Amylose (rxn16840; gapfilling)
ATP + alpha-Maltose => ADP + H+ + alpha-Maltose 1-phosphate (rxn16791; gapfilling)